oleoylethanolamide
Salmo salar, Comparative Toxicogenomics Database, MeSH C488250

Effects on cell and tissue processes:
- [Glyphosate results in decreased regulation of cellular metabolic process] which results in increased abundance of oleoylethanolamide, in Hepatocytes (PMID 35429611)
